Reaction: H(+) [side 1] + ADP [side 1] + Bleomycin B2 [side 2] + phosphate [side 1] = ATP [side 1] + Bleomycin B2 [side 1] + H2O [side 1]
Mass and charge balanced. Transport between compartments.
Compounds:
- H(+) (MNXM1; mnx:PROTON), H, charge 1, SMILES [H+]
- ADP (MNXM40333; chebi:456216), C10H12N5O10P2, charge -3, SMILES NC1=NC=NC2=C1N=CN2[C@@H]1O[C@H](COP(=O)([O-])OP(=O)([O-])[O-])[C@@H](O)[C@H]1O
- Bleomycin B2 (MNXM736236; keggC:C01895), C55H84N20O21S2, charge 0, SMILES CC1=C(C(=O)N[C@H](C(=O)N[C@H](C)[C@@H](O)[C@H](C)C(=O)N[C@H](C(=O)NCCC2=NC(C3=NC(C(=O)NCCCCNC(=N)N)=CS3)=CS2)[C@@H](C)O)[C@@H](O[C@@H]2O[C@@H](CO)[C@@H](O)[C@H](O)[C@@H]2O[C@H]2O[C@H](CO)[C@@H](O)[C@H](OC(N)=O)[C@@H]2O)C2=CNC=N2)N=C([C@H](CC(N)=O)NC[C@H](N)C(N)=O)N=C1N
- phosphate (MNXM9; chebi:43474), HO4P, charge -2, SMILES [H]OP(=O)([O-])[O-]
- ATP (MNXM3; chebi:30616), C10H12N5O13P3, charge -4, SMILES NC1=NC=NC2=C1N=CN2[C@@H]1O[C@H](COP(=O)([O-])OP(=O)([O-])OP(=O)([O-])[O-])[C@@H](O)[C@H]1O
- H2O (WATER; mnx:WATER), H2O, charge 0, SMILES [H]O[H]

The same reaction in each source database:
- ModelSEED: H2O [inside] + ATP [inside] + Bleomycin B2 [inside] = ADP [inside] + Phosphate [inside] + H+ [inside] + Bleomycin B2 [outside]

Names: xenobiotic-transporting ATPase; 3.6.3.44-RXN.ce.metaexp.CPD-13137_CPD-13137; ATP phosphohydrolase (steroid-exporting); ATP phosphohydrolase (xenobiotic-exporting); MDR protein; P-glycoprotein; PDR protein; multidrug-resistance protein; pleiotropic-drug-resistance protein; steroid-transporting ATPase
EC numbers: 3.6.3.44 (Transferred entry: 7.6.2.2)
Source identifiers: ModelSEED rxn18742
MetaNetX MNXR175045
